Buthionine Sulfoximine (part 3 of 3)
Mus musculus, Comparative Toxicogenomics Database, MeSH D019328

- Buthionine Sulfoximine promotes the reaction [[Cholesterol co-treated with Sodium Cholate] results in decreased glutathione biosynthetic process], in Liver (PMID 37051633)
- Buthionine Sulfoximine results in decreased glutathione biosynthetic process, in Brain, Cell Line, Tumor (PMID 24933620)
- Buthionine Sulfoximine results in decreased glutathione biosynthetic process, in Liver (PMID 27421576, 37051633, 8966720)
- Buthionine Sulfoximine results in decreased glutathione biosynthetic process, in Lung, Macrophages, Cell Line (PMID 27624343)
- Buthionine Sulfoximine results in decreased glutathione biosynthetic process, in Liver, Microsomes (PMID 29975444)
- Buthionine Sulfoximine results in decreased glutathione biosynthetic process, in Kidney (PMID 8966720)
- [Methimazole co-treated with Buthionine Sulfoximine] results in decreased glutathione biosynthetic process, in Liver (PMID 27421576)
- S-ethyl glutathione inhibits the reaction [Buthionine Sulfoximine promotes the reaction [[Cholesterol co-treated with Sodium Cholate] results in decreased glutathione biosynthetic process]], in Liver (PMID 37051633)
- S-ethyl glutathione inhibits the reaction [Buthionine Sulfoximine results in decreased glutathione biosynthetic process], in Liver (PMID 37051633)
- 4-amylcinnamoylanthranilic acid inhibits the reaction [[Buthionine Sulfoximine affects glutathione metabolic process] which results in decreased abundance of Glutathione], in Kidney Tubules, Collecting, Cell Line (PMID 33309544)
- Buthionine Sulfoximine affects glutathione metabolic process, in Liver (PMID 12763371)
- Buthionine Sulfoximine affects glutathione metabolic process, in Embryo, Mammalian, Fibroblasts, Cells, Cultured, Intracellular Space (PMID 32585298)
- Buthionine Sulfoximine affects glutathione metabolic process, in Embryo, Mammalian, Fibroblasts, Cells, Cultured, Mitochondria (PMID 32585298)
- Buthionine Sulfoximine affects glutathione metabolic process, in Kidney Tubules, Collecting, Cell Line (PMID 33309544)
- [Buthionine Sulfoximine affects glutathione metabolic process] which results in decreased abundance of Glutathione, in Liver (PMID 12763371)
- [Buthionine Sulfoximine affects glutathione metabolic process] which results in decreased abundance of Glutathione, in Embryo, Mammalian, Fibroblasts, Cells, Cultured, Intracellular Space (PMID 32585298)
- [Buthionine Sulfoximine affects glutathione metabolic process] which results in decreased abundance of Glutathione, in Embryo, Mammalian, Fibroblasts, Cells, Cultured, Mitochondria (PMID 32585298)
- [Buthionine Sulfoximine affects glutathione metabolic process] which results in decreased abundance of Glutathione, in Kidney Tubules, Collecting, Cell Line (PMID 33309544)
- Buthionine Sulfoximine affects the reaction [[Mitoxantrone affects glutathione metabolic process] which affects the abundance of Glutathione], in Myocytes, Cardiac, Cell Line, Intracellular Space (PMID 32894303)
- Buthionine Sulfoximine promotes the reaction [Diclofenac affects glutathione metabolic process], in Liver (PMID 12763371)
- Buthionine Sulfoximine promotes the reaction [[Diclofenac affects glutathione metabolic process] which results in decreased abundance of Glutathione], in Liver (PMID 12763371)
- Buthionine Sulfoximine promotes the reaction [[Troglitazone affects glutathione metabolic process] which results in decreased abundance of Glutathione], in Liver (PMID 31294483)
- Diclofenac promotes the reaction [Buthionine Sulfoximine affects glutathione metabolic process], in Liver (PMID 12763371)
- Diclofenac promotes the reaction [[Buthionine Sulfoximine affects glutathione metabolic process] which results in decreased abundance of Glutathione], in Liver (PMID 12763371)
- 4-amylcinnamoylanthranilic acid inhibits the reaction [Buthionine Sulfoximine results in decreased glutathione peroxidase activity], in Kidney Tubules, Collecting, Cell Line (PMID 33309544)
- Buthionine Sulfoximine results in decreased glutathione peroxidase activity, in Kidney Tubules, Collecting, Cell Line (PMID 33309544)
- Glutathione inhibits the reaction [Buthionine Sulfoximine results in decreased glutathione peroxidase activity], in Kidney Tubules, Collecting, Cell Line (PMID 33309544)
- Buthionine Sulfoximine results in increased glycogen catabolic process, in Hepatocytes, Cells, Cultured (PMID 8690080)
- Fructose inhibits the reaction [Buthionine Sulfoximine results in increased glycogen catabolic process], in Hepatocytes, Cells, Cultured (PMID 8690080)
- [Methimazole co-treated with Buthionine Sulfoximine] results in increased L-aspartate:2-oxoglutarate aminotransferase activity, in Serum (PMID 34788025)
- Tranylcypromine inhibits the reaction [[Methimazole co-treated with Buthionine Sulfoximine] results in increased L-aspartate:2-oxoglutarate aminotransferase activity], in Serum (PMID 34788025)
- [Buthionine Sulfoximine co-treated with Gefitinib] results in increased lipid oxidation, in Liver, Hepatocytes (PMID 32741899)
- [[Buthionine Sulfoximine co-treated with Gefitinib] results in increased lipid oxidation] which results in increased abundance of Thiobarbituric Acid Reactive Substances, in Liver, Hepatocytes (PMID 32741899)
- Acetylcysteine inhibits the reaction [Buthionine Sulfoximine results in increased low-density lipoprotein particle clearance], in Macrophages, Peritoneal (PMID 26187465)
- Acetylcysteine inhibits the reaction [[Buthionine Sulfoximine results in increased low-density lipoprotein particle clearance] which results in increased uptake of malondialdehyde-low density lipoprotein, human], in Macrophages, Peritoneal (PMID 26187465)
- [Buthionine Sulfoximine results in increased expression of CD36 protein] which results in increased low-density lipoprotein particle clearance, in Macrophages, Peritoneal, Cells, Cultured (PMID 27358406)
- [[Buthionine Sulfoximine results in increased expression of CD36 protein] which results in increased low-density lipoprotein particle clearance] which results in increased uptake of malondialdehyde-low density lipoprotein, human, in Macrophages, Peritoneal, Cells, Cultured (PMID 27358406)
- Buthionine Sulfoximine results in increased low-density lipoprotein particle clearance, in Macrophages, Cell Line (PMID 26187465)
- Buthionine Sulfoximine results in increased low-density lipoprotein particle clearance, in Macrophages, Peritoneal (PMID 26187465)
- Buthionine Sulfoximine results in increased low-density lipoprotein particle clearance, in Macrophages, Peritoneal, Cells, Cultured (PMID 27358406)
- [Buthionine Sulfoximine results in increased low-density lipoprotein particle clearance] which results in increased uptake of malondialdehyde-low density lipoprotein, human, in Macrophages, Cell Line (PMID 26187465)
- [Buthionine Sulfoximine results in increased low-density lipoprotein particle clearance] which results in increased uptake of malondialdehyde-low density lipoprotein, human, in Macrophages, Peritoneal (PMID 26187465)
- [Buthionine Sulfoximine results in increased low-density lipoprotein particle clearance] which results in increased uptake of malondialdehyde-low density lipoprotein, human, in Macrophages, Peritoneal, Cells, Cultured (PMID 27358406)
- Tamoxifen inhibits the reaction [Buthionine Sulfoximine results in increased low-density lipoprotein particle clearance], in Macrophages, Peritoneal, Cells, Cultured (PMID 27358406)
- Tamoxifen inhibits the reaction [[Buthionine Sulfoximine results in increased low-density lipoprotein particle clearance] which results in increased uptake of malondialdehyde-low density lipoprotein, human], in Macrophages, Peritoneal, Cells, Cultured (PMID 27358406)
- Buthionine Sulfoximine promotes the reaction [Tobacco Smoke Pollution results in increased metallopeptidase activity], in Lung (PMID 26149495)
- [zomepirac co-treated with Buthionine Sulfoximine co-treated with tri-o-cresyl phosphate] affects monocyte homeostasis, in Blood (PMID 29154782)
- Buthionine Sulfoximine results in increased negative regulation of glutathione biosynthetic process, in Liver (PMID 32741899)
- Buthionine Sulfoximine affects negative regulation of NIK/NF-kappaB signaling, in Liver (PMID 23472850)
- NGF protein affects the reaction [Buthionine Sulfoximine affects negative regulation of NIK/NF-kappaB signaling], in Liver (PMID 23472850)
- LY6G protein affects the reaction [[zomepirac co-treated with Buthionine Sulfoximine co-treated with tri-o-cresyl phosphate] affects neutrophil homeostasis], in Blood (PMID 29154782)
- [zomepirac co-treated with Buthionine Sulfoximine co-treated with tri-o-cresyl phosphate] affects neutrophil homeostasis, in Blood (PMID 29154782)
- LY6G protein affects the reaction [[zomepirac co-treated with Buthionine Sulfoximine co-treated with tri-o-cresyl phosphate] results in increased neutrophil migration], in Kidney (PMID 29154782)
- [zomepirac co-treated with Buthionine Sulfoximine co-treated with tri-o-cresyl phosphate] results in increased neutrophil migration, in Kidney (PMID 29154782)
- [Buthionine Sulfoximine co-treated with Gefitinib] results in increased nuclear fragmentation involved in apoptotic nuclear change, in Liver, Hepatocytes (PMID 32741899)
- [Buthionine Sulfoximine co-treated with Gefitinib] results in increased peptidase activator activity involved in apoptotic process, in Liver, Hepatocytes (PMID 32741899)
- Buthionine Sulfoximine promotes the reaction [Cadmium Chloride results in increased positive regulation of cell death], in Hepatocytes, Cells, Cultured (PMID 26827822)
- KEAP1 gene mutant form inhibits the reaction [Buthionine Sulfoximine promotes the reaction [Cadmium Chloride results in increased positive regulation of cell death]], in Hepatocytes, Cells, Cultured (PMID 26827822)
- Buthionine Sulfoximine promotes the reaction [[Cholesterol co-treated with Sodium Cholate] results in increased positive regulation of cholesterol import], in Liver (PMID 37051633)
- S-ethyl glutathione inhibits the reaction [Buthionine Sulfoximine promotes the reaction [[Cholesterol co-treated with Sodium Cholate] results in increased positive regulation of cholesterol import]], in Liver (PMID 37051633)
- Buthionine Sulfoximine promotes the reaction [Tobacco Smoke Pollution results in increased positive regulation of cytokine production involved in inflammatory response], in Lung (PMID 26149495)
- Acetylcysteine inhibits the reaction [Buthionine Sulfoximine results in decreased positive regulation of glutathione biosynthetic process], in Macrophages, Peritoneal (PMID 26187465)
- Acetylcysteine inhibits the reaction [[Buthionine Sulfoximine results in decreased positive regulation of glutathione biosynthetic process] which results in decreased abundance of Glutathione], in Macrophages, Peritoneal (PMID 26187465)
- Buthionine Sulfoximine results in decreased positive regulation of glutathione biosynthetic process, in Macrophages, Cell Line (PMID 26187465)
- Buthionine Sulfoximine results in decreased positive regulation of glutathione biosynthetic process, in Macrophages, Peritoneal (PMID 26187465)
- Buthionine Sulfoximine results in decreased positive regulation of glutathione biosynthetic process, in Kidney (PMID 26187465)
- [Buthionine Sulfoximine results in decreased positive regulation of glutathione biosynthetic process] which results in decreased abundance of Glutathione, in Macrophages, Cell Line (PMID 26187465)
- [Buthionine Sulfoximine results in decreased positive regulation of glutathione biosynthetic process] which results in decreased abundance of Glutathione, in Macrophages, Peritoneal (PMID 26187465)
- [Buthionine Sulfoximine results in decreased positive regulation of glutathione biosynthetic process] which results in decreased abundance of Glutathione, in Kidney (PMID 26187465)
- Buthionine Sulfoximine promotes the reaction [[Cholesterol co-treated with Sodium Cholate] results in increased positive regulation of inflammatory response], in Liver (PMID 37051633)
- S-ethyl glutathione inhibits the reaction [Buthionine Sulfoximine promotes the reaction [[Cholesterol co-treated with Sodium Cholate] results in increased positive regulation of inflammatory response]], in Liver (PMID 37051633)
- Buthionine Sulfoximine promotes the reaction [Methimazole affects positive regulation of interleukin-4 production], in Liver (PMID 22407903)
- Buthionine Sulfoximine results in increased positive regulation of macrophage derived foam cell differentiation, in Macrophages, Cell Line (PMID 26187465)
- Buthionine Sulfoximine results in increased positive regulation of macrophage derived foam cell differentiation, in Macrophages, Peritoneal (PMID 26187465)
- CD36 mRNA promotes the reaction [Buthionine Sulfoximine results in increased positive regulation of macrophage derived foam cell differentiation], in Macrophages, Cell Line (PMID 26187465)
- CD36 mRNA promotes the reaction [Buthionine Sulfoximine results in increased positive regulation of macrophage derived foam cell differentiation], in Macrophages, Peritoneal (PMID 26187465)
- [Methimazole co-treated with Buthionine Sulfoximine] affects positive regulation of monocyte chemotactic protein-1 production, in Liver (PMID 22407903)
- beta-N-methylamino-L-alanine promotes the reaction [Buthionine Sulfoximine results in increased positive regulation of neuron death], in Cerebral Cortex, Neurons, Astrocytes, Cells, Cultured (PMID 17098435)
- Buthionine Sulfoximine results in increased positive regulation of neuron death, in Cerebral Cortex, Neurons, Astrocytes, Cells, Cultured (PMID 17098435)
- Buthionine Sulfoximine affects positive regulation of neurotrophin TRK receptor signaling pathway, in Liver (PMID 23472850)
- [Buthionine Sulfoximine co-treated with Gefitinib] results in increased positive regulation of oxidative stress-induced cell death, in Liver, Hepatocytes (PMID 32741899)
- Buthionine Sulfoximine affects positive regulation of phosphatidylinositol 3-kinase signaling, in Liver (PMID 23472850)
- Buthionine Sulfoximine affects positive regulation of protein kinase B signaling, in Liver (PMID 23472850)
- Buthionine Sulfoximine promotes the reaction [[Cholesterol co-treated with Sodium Cholate] results in increased positive regulation of reactive oxygen species biosynthetic process], in Liver (PMID 37051633)
- Buthionine Sulfoximine results in increased positive regulation of reactive oxygen species biosynthetic process, in Macrophages, Peritoneal (PMID 26187465)
- Buthionine Sulfoximine results in increased positive regulation of reactive oxygen species biosynthetic process, in Macrophages, Cell Line (PMID 26187465)
- CAT inhibits the reaction [Buthionine Sulfoximine affects positive regulation of reactive oxygen species biosynthetic process], in Macrophages, Peritoneal (PMID 26187465)
- S-ethyl glutathione inhibits the reaction [Buthionine Sulfoximine promotes the reaction [[Cholesterol co-treated with Sodium Cholate] results in increased positive regulation of reactive oxygen species biosynthetic process]], in Liver (PMID 37051633)
- Buthionine Sulfoximine results in increased positive regulation of response to drug, in Liver (PMID 32741899)
- [Buthionine Sulfoximine results in increased positive regulation of response to drug] which results in increased susceptibility to Gefitinib, in Liver (PMID 32741899)
- Buthionine Sulfoximine promotes the reaction [Methimazole affects positive regulation of T-helper 2 cell cytokine production], in Liver (PMID 22407903)
- 2-aminoethyl diphenylborinate inhibits the reaction [[Buthionine Sulfoximine affects reactive oxygen species metabolic process] which results in increased abundance of Reactive Oxygen Species], in Kidney Tubules, Collecting, Cell Line, Intracellular Space (PMID 33309544)
- 2-aminoethyl diphenylborinate inhibits the reaction [[Buthionine Sulfoximine affects reactive oxygen species metabolic process] which results in increased abundance of Reactive Oxygen Species], in Kidney Tubules, Collecting, Cell Line, Mitochondria (PMID 33309544)
- 3,4-dihydroxybenzohydroxamic acid inhibits the reaction [[Buthionine Sulfoximine co-treated with Tetradecanoylphorbol Acetate] results in increased reactive oxygen species metabolic process], in Macrophages, Cell Line, Transformed (PMID 25843059)
- 3,4-dihydroxybenzohydroxamic acid inhibits the reaction [Buthionine Sulfoximine results in increased reactive oxygen species metabolic process], in Macrophages, Cell Line, Transformed (PMID 25843059)
- 4-amylcinnamoylanthranilic acid inhibits the reaction [[Buthionine Sulfoximine affects reactive oxygen species metabolic process] which results in increased abundance of Reactive Oxygen Species], in Kidney Tubules, Collecting, Cell Line, Intracellular Space (PMID 33309544)
- Acetylcysteine inhibits the reaction [[Buthionine Sulfoximine affects reactive oxygen species metabolic process] which results in increased abundance of Reactive Oxygen Species], in Lens, Crystalline, Epithelial Cells, Cell Line (PMID 35123994)
- Buthionine Sulfoximine affects reactive oxygen species metabolic process, in Embryo, Mammalian, Fibroblasts, Cells, Cultured, Intracellular Space (PMID 32585298)
- Buthionine Sulfoximine affects reactive oxygen species metabolic process, in Kidney Tubules, Collecting, Cell Line, Intracellular Space (PMID 33309544)
- Buthionine Sulfoximine affects reactive oxygen species metabolic process, in Kidney Tubules, Collecting, Cell Line, Mitochondria (PMID 33309544)
- Buthionine Sulfoximine affects reactive oxygen species metabolic process, in Lens, Crystalline, Epithelial Cells, Cell Line (PMID 35123994)
- [Buthionine Sulfoximine affects reactive oxygen species metabolic process] which results in increased abundance of Reactive Oxygen Species, in Embryo, Mammalian, Fibroblasts, Cells, Cultured, Intracellular Space (PMID 32585298)
- [Buthionine Sulfoximine affects reactive oxygen species metabolic process] which results in increased abundance of Reactive Oxygen Species, in Kidney Tubules, Collecting, Cell Line, Intracellular Space (PMID 33309544)
- [Buthionine Sulfoximine affects reactive oxygen species metabolic process] which results in increased abundance of Reactive Oxygen Species, in Kidney Tubules, Collecting, Cell Line, Mitochondria (PMID 33309544)
- [Buthionine Sulfoximine affects reactive oxygen species metabolic process] which results in increased abundance of Reactive Oxygen Species, in Lens, Crystalline, Epithelial Cells, Cell Line (PMID 35123994)
- Buthionine Sulfoximine promotes the reaction [Tetradecanoylphorbol Acetate results in increased reactive oxygen species metabolic process], in Macrophages, Cell Line, Transformed (PMID 25843059)
- Buthionine Sulfoximine results in increased reactive oxygen species metabolic process, in Macrophages, Cell Line, Transformed (PMID 25843059)
- Glutathione inhibits the reaction [[Buthionine Sulfoximine affects reactive oxygen species metabolic process] which results in increased abundance of Reactive Oxygen Species], in Kidney Tubules, Collecting, Cell Line, Intracellular Space (PMID 33309544)
- Glutathione inhibits the reaction [[Buthionine Sulfoximine affects reactive oxygen species metabolic process] which results in increased abundance of Reactive Oxygen Species], in Kidney Tubules, Collecting, Cell Line, Mitochondria (PMID 33309544)
- OGG1 protein affects the reaction [[Buthionine Sulfoximine affects reactive oxygen species metabolic process] which results in increased abundance of Reactive Oxygen Species], in Embryo, Mammalian, Fibroblasts, Cells, Cultured, Intracellular Space (PMID 32585298)
- Tetradecanoylphorbol Acetate promotes the reaction [Buthionine Sulfoximine results in increased reactive oxygen species metabolic process], in Macrophages, Cell Line, Transformed (PMID 25843059)
- 2-aminoethyl diphenylborinate inhibits the reaction [Buthionine Sulfoximine affects regulation of mitochondrial membrane potential], in Kidney Tubules, Collecting, Cell Line, Mitochondria (PMID 33309544)
- 4-amylcinnamoylanthranilic acid inhibits the reaction [Buthionine Sulfoximine affects regulation of mitochondrial membrane potential], in Kidney Tubules, Collecting, Cell Line, Mitochondria (PMID 33309544)
- Buthionine Sulfoximine affects regulation of mitochondrial membrane potential, in Kidney Tubules, Collecting, Cell Line, Mitochondria (PMID 33309544)
- Glutathione inhibits the reaction [Buthionine Sulfoximine affects regulation of mitochondrial membrane potential], in Kidney Tubules, Collecting, Cell Line, Mitochondria (PMID 33309544)
- Buthionine Sulfoximine promotes the reaction [Simvastatin results in increased response to oxidative stress], in Colon, Cell Line, Tumor (PMID 20883752)
- Buthionine Sulfoximine results in increased response to oxidative stress, in Retina (PMID 17400377)
- Buthionine Sulfoximine affects superoxide anion generation, in Embryo, Mammalian, Fibroblasts, Cells, Cultured, Mitochondria (PMID 32585298)
- [Buthionine Sulfoximine affects superoxide anion generation] which results in increased abundance of Superoxides, in Embryo, Mammalian, Fibroblasts, Cells, Cultured, Mitochondria (PMID 32585298)
- OGG1 protein affects the reaction [[Buthionine Sulfoximine affects superoxide anion generation] which results in increased abundance of Superoxides], in Embryo, Mammalian, Fibroblasts, Cells, Cultured, Mitochondria (PMID 32585298)
- [2-methyl-2H-pyrazole-3-carboxylic acid (2-methyl-4-o-tolylazophenyl)amide co-treated with Buthionine Sulfoximine co-treated with 6-formylindolo(3,2-b)carbazole] affects T cell homeostasis, in Lymphocytes (PMID 34036678)
- [Buthionine Sulfoximine co-treated with Atorvastatin co-treated with Ciprofloxacin] results in increased vacuole organization, in Kidney Tubules, Proximal, Cytoplasm (PMID 29679711)
- LY6G protein affects the reaction [[zomepirac co-treated with Buthionine Sulfoximine co-treated with tri-o-cresyl phosphate] results in increased vacuole organization], in Kidney Tubules, Proximal (PMID 29154782)
- [zomepirac co-treated with Buthionine Sulfoximine co-treated with tri-o-cresyl phosphate] results in increased vacuole organization, in Kidney Tubules, Proximal (PMID 29154782)
